Reaction: S-Adenosyl-L-methionine + Quercetin <-> S-Adenosyl-L-homocysteine + Isorhamnetin (SABIO-RK)

Vitis vinifera: flavonoid 3',5'-methyltransferase (EC 2.1.1.267), FAOMT (C7AE94). Source: A novel cation-dependent O-methyltransferase involved in anthocyanin methylation in grapevine (PMID 19525322).
  S-Adenosyl-L-methionine + Quercetin => Isorhamnetin + S-Adenosyl-L-homocysteine; tissue berry; rate law Michaelis-Menten; recombinant; pH 7.5; Km(Quercetin) 3.3e-05 ± 3e-06 M, concentration(unknown compound) 0.008 mg/ml, concentration(Quercetin) 3e-06 to 0.0005 M, concentration(S-Adenosyl-L-methionine) 0.0001 M, kcat 0.112 ± 0.01 s^-1, kcat/Km(Quercetin) 3420 ± 80 M^-1 s^-1